MIBiG BGC0001284: alternariol

Organism: Parastagonospora nodorum SN15 (NCBI taxon 321614)
Biosynthetic class: PKS
Locus: KP941080.1
Annotation: completeness unknown, quality questionable.

Compounds
alternariol

Genes, in cluster order
AKN45693.1 (1763 aa, + strand): polyketide synthase. predicted role: biosynthetic; domain order SAT - PKS_KS(Iterative-KS) - PKS_AT - PT - ACP; EC 2.3.1.-

References: PMID 26025896